Enzyme: L-ornithine N5-monooxygenase (NADPH)
EC 1.14.13.195
Class: Oxidoreductases > Acting on paired donors, with incorporation or reduction of molecular oxygen > With NADH or NADPH as one donor, and incorporation of one atom of oxygen into the other donor
Systematic name: L-ornithine,NADPH:oxygen oxidoreductase (N5-hydroxylating)
Also called: CchB; ornithine hydroxylase; EtcB; PvdA; Af-OMO; dffA (gene name)

## Reaction
* L-ornithine + NADPH + H+ + O2 = N5-hydroxy-L-ornithine + NADP+ + H2O

## Reactions in KEGG
* L-Ornithine + NADPH + H+ + Oxygen <=> N5-Hydroxy-L-ornithine + NADP+ + H2O (R10789)

## Substrates
* L-ornithine; NADPH; H+; O2

## Products
* N5-hydroxy-L-ornithine; NADP+; H2O

## Comment
* A flavoprotein (FAD). The enzyme is involved in biosynthesis of N5-hydroxy-L-ornithine, N5-formyl-N5-hydroxy-L-ornithine or N5-acetyl-N5-hydroxy-L-ornithine. These nonproteinogenic amino acids are building blocks of siderophores produced by some bacteria (e.g. Streptomyces coelicolor, Saccharopolyspora erythraea and Pseudomonas aeruginosa). The enzyme is specific for NADPH. cf. EC 1.14.13.196, L-ornithine N5-monooxygenase [NAD(P)H].

## Orthologs
* L-ornithine N5-monooxygenase (pvdA, SIDA, K10531)

## History
* EC 1.14.13.195 created 2014

## References
* Ge L and Seah SY. Heterologous expression, purification, and characterization of an l-ornithine N(5)-hydroxylase involved in pyoverdine siderophore biosynthesis in Pseudomonas aeruginosa. J Bacteriol 188:7205-10 (2006) PMID:17015659
* Meneely KM and Lamb AL. Biochemical characterization of a flavin adenine dinucleotide-dependent monooxygenase, ornithine hydroxylase from Pseudomonas aeruginosa, suggests a novel reaction mechanism. Biochemistry 46:11930-7 (2007) PMID:17900176
* Pohlmann V and Marahiel MA. Delta-amino group hydroxylation of L-ornithine during coelichelin biosynthesis. Org Biomol Chem 6:1843-8 (2008) PMID:18452021
* Robbel L et al. Consecutive enzymatic modification of ornithine generates the hydroxamate moieties of the siderophore erythrochelin. Biochemistry 50:6073-80 (2011) PMID:21650455
